rLGALS9 internalization and signaling in CRC
The epithelial polarity regulator LGALS9/galectin-9 induces fatal frustrated autophagy in KRAS mutant colon carcinoma that depends on elevated basal autophagic flux. Valerie R Wiersma, et al. Autophagy. 2015 Aug;11(8):1373-1388. PMC4590647, F7

rLGALS9 internalization and signaling in CRC. (A) Internalization route of rLGALS9 in polarized epithelial cells. (B) Cell death pathway in nonpolarized KRAS mutant colon carcinoma cells.

Text mining of the figure suggests these Homo sapiens genes: MAP2K1, ATG5, RAF1, BECN1
